Pathway figure: A summary of the canonical miR biogenesis pathway and miR-mediated mRNA repression
Paper: Mechanistic Computational Models of MicroRNA-Mediated Signaling Networks in Human Diseases. Chen Zhao, et al. Int J Mol Sci. 2019 Jan;20(2):421. PMC6358731, Figure 1

Caption: A summary of the canonical miR biogenesis pathway and miR-mediated mRNA repression. In the nucleus, genes that encode miRs are transcribed by RNA polymerases to produce primary miR transcripts (pri-miR), which are subsequently processed by the microprocessor complex (minimally consisting of Drosha and DGCR8) into precursor miRs (pre-miR). These pre-miRs are taken up by exportin-5 (RanGTP-dependent) and transported to the cytoplasm. The pre-miRs are then released and further cleaved by the endoribonuclease Dicer (assisted by the recruitment of TRBP) into double-stranded mature miR duplexes, which are later incorporated into Argonaute (AGO) proteins. The guide strand of the miR is selected and retained, whereas the passenger strand is normally degraded. Argonaute proteins (AGO1-4 in human), together with the mature single-stranded miR and several other proteins, form the miR-induced silencing complex (miRISC), within which the target mRNA binds the miR (sometimes with base mismatches). The miRISC containing the target mRNA will localize to and condense in droplet-like cytoplasmic foci called processing bodies (p-bodies) that are enriched in GW182 proteins and enzymes involved in the turnover of mRNAs. This would result in translational suppression and active degradation of the target mRNAs, and p-bodies are essential for the coordinated storage of mRNAs, as these repressed mRNAs could exit the p-bodies and re-initiate translation upon environmental stimuli. Meanwhile, some of the mature miRs, pre-miRs, mRNAs, and miR processing proteins are sorted into multi-vesicular bodies (MVB), which later become exosomes [,]. This figure only describes the canonical pathway of miR biogenesis. More information about non-canonical miR pathways can be found in []. DGCR8—DiGeorge syndrome critical region 8; RanGAP—ran GTPase activating protein; TRBP—transactivation response RNA binding protein; GW182/TNRC6A—trinucleotide repeat-containing gene 6A.
